1-O-(1Z-octadecenyl)-sn-glycero-3-phospho-(N-5Z,8Z,11Z,14Z-eicosatetraenoyl)-ethanolamine + H2O = 1-O-(1Z-octadecenyl)-sn-glycero-3-phosphate + N-(5Z,8Z,11Z,14Z-eicosatetraenoyl)-ethanolamine + H(+)
Rhea reaction RHEA:53192

Participants:
- 1-O-(1Z-octadecenyl)-sn-glycero-3-phospho-(N-5Z,8Z,11Z,14Z-eicosatetraenoyl)-ethanolamine [1-(1Z-octadecenyl)-sn-glycero-3-phospho-(N-arachidonoyl)ethanolamine(1−)]: CHEBI:137016; formula C43H77NO7P, charge -1; SMILES CCCCC/C=C\C/C=C\C/C=C\C/C=C\CCCC(=O)NCCOP(=O)([O-])OC[C@H](O)CO/C=C\CCCCCCCCCCCCCCCC
- H2O [water]: CHEBI:15377; formula H2O, charge 0; SMILES O
- 1-O-(1Z-octadecenyl)-sn-glycero-3-phosphate [1-(1Z-octadecenyl)-sn-glycero-3-phosphate(2−)]: CHEBI:137017; formula C21H41O6P, charge -2; SMILES CCCCCCCCCCCCCCCC/C=C\OC[C@@H](O)COP(=O)([O-])[O-]
- N-(5Z,8Z,11Z,14Z-eicosatetraenoyl)-ethanolamine [anandamide]: CHEBI:2700; formula C22H37NO2, charge 0; SMILES CCCCC/C=C\C/C=C\C/C=C\C/C=C\CCCC(=O)NCCO
- H(+) [hydron]: CHEBI:15378; formula H, charge 1; SMILES [H+]
Reaction SMILES (left to right): CCCCC/C=C\C/C=C\C/C=C\C/C=C\CCCC(=O)NCCOP(=O)([O-])OC[C@H](O)CO/C=C\CCCCCCCCCCCCCCCC.[H]O[H]>>CCCCCCCCCCCCCCCC/C=C\OC[C@@H](O)COP(=O)([O-])[O-].CCCCC/C=C\C/C=C\C/C=C\C/C=C\CCCC(=O)NCCO.[H+]
Status: approved, chemically balanced.
Specific form of: N-acyl-1-O-(1Z-alkenyl)-sn-glycero-3-phosphoethanolamine + H2O = a 1-O-(1Z-alkenyl)-sn-glycero-3-phosphate + an N-acylethanolamine + H(+) (RHEA:53176)

Enzymes curated in Swiss-Prot (7 proteins, 4 organisms):
- Mus musculus (Mouse): Gdpd1, Lysophospholipase D GDPD1 (Q9CRY7; physiological direction left-to-right; experimental; PMID:25596343); Gde1, Glycerophosphodiester phosphodiesterase 1 (Q9JL56; physiological direction left-to-right; experimental; PMID:25596343)
- Bos taurus (Bovine): GDE1, Glycerophosphodiester phosphodiesterase 1 (Q3T0T0; physiological direction left-to-right; by similarity)
- Homo sapiens (Human): GDPD1, Lysophospholipase D GDPD1 (Q8N9F7; physiological direction left-to-right; by similarity); GDE1, Glycerophosphodiester phosphodiesterase 1 (Q9NZC3; physiological direction left-to-right; by similarity)
- Rattus norvegicus (Rat): Gdpd1, Lysophospholipase D GDPD1 (Q0VGK4; physiological direction left-to-right; by similarity); Gde1, Glycerophosphodiester phosphodiesterase 1 (Q9JL55; physiological direction left-to-right; by similarity)

Literature: PMID:25596343
